Relations of Homo sapiens ACMSD in Comparative Toxicogenomics Database, through Pathway Commons

ACMSD is affected by 17beta-estradiol [PMID 20106945, 32145629]; O-methyleugenol [PMID 32234424]; aflatoxin B1 [PMID 20106945, 22100608, 27153756]; benzo[a]pyrene [PMID 27901495, 32234424]; cyclosporin A [PMID 20106945, 27989131]; hydroquinone O-beta-D-glucopyranoside [PMID 17103032]; kojic acid [PMID 16595896]; paracetamol [PMID 29067470]; pentanal [PMID 26079696]; propanal [PMID 26079696]; silicon dioxide [PMID 25895662]; sodium arsenite [PMID 29301061]; valproic acid [PMID 29154799]; zoledronic acid [PMID 24714768].